Curated chemical-gene interactions, Comparative Toxicogenomics Database
Organism: Sparus aurata

The compound results in decreased expression of mRNA:
- HSP70, IGHM, IL1B, MT, SOD1 (PMID 27041665)
- CAPN1, CAT, GSR, HSP90B1 (PMID 26976014)
- MT1X (PMID 26409624)

The compound results in increased expression of mRNA:
- BAX, HSP70, SOD1 (PMID 26976014)
- CAT, IL1B (PMID 26409624)
- ABCC2 (PMID 30041384)
- CASP3 (PMID 27041665)

The compound affects the expression of mRNA:
- ABCB1, ABCC5 (PMID 30041384)

Effects on cell and tissue processes:
- the compound results in increased positive regulation of apoptotic process, in Leukocytes (PMID 26409624)
- the compound results in increased positive regulation of cell death, in Leukocytes, Cells, Cultured (PMID 27041665)
- the compound results in increased positive regulation of cell death, in Erythrocytes, Cells, Cultured (PMID 26976014)
- the compound affects positive regulation of phagocytosis, in Leukocytes (PMID 26409624)
- the compound results in increased positive regulation of reactive oxygen species biosynthetic process, in Leukocytes (PMID 26409624)
- the compound results in decreased positive regulation of respiratory burst, in Leukocytes (PMID 26409624)

Compound: Arsenic Trioxide (MeSH D000077237)
